# probable transcriptional regulator (PA0864)

Organism: Pseudomonas aeruginosa PAO1
Location: Cytoplasmic
General function: regulation of transcription, DNA-templated
Specific function: sequence-specific DNA binding transcription factor activity, sequence-specific DNA binding, DNA binding